Left side:
- 1-hexadecanoyl-2-acyl-sn-glycero-3-phosphoethanolamine [1-palmitoyl-2-acyl-sn-glycero-3-phosphoethanolamine zwitterion]: CHEBI:77370; formula C22H43NO8PR, charge 0; SMILES *C(=O)O[C@H](COC(=O)CCCCCCCCCCCCCCC)COP(=O)([O-])OCC[NH3+]
- H2O [water]: CHEBI:15377; formula H2O, charge 0; SMILES O
Right side:
- a 2-acyl-sn-glycero-3-phosphoethanolamine [2-acyl-sn-glycero-3-phosphoethanolamine zwitterion]: CHEBI:65213; formula C6H13NO7PR, charge 0; SMILES *C(=O)O[C@H](CO)COP(=O)([O-])OCC[NH3+]
- hexadecanoate: CHEBI:7896; formula C16H31O2, charge -1; SMILES CCCCCCCCCCCCCCCC(=O)[O-]
- H(+) [hydron]: CHEBI:15378; formula H, charge 1; SMILES [H+]
Reaction SMILES (left to right): *C(=O)O[C@H](COC(=O)CCCCCCCCCCCCCCC)COP(=O)([O-])OCC[NH3+].[H]O[H]>>*C(=O)O[C@H](CO)COP(=O)([O-])OCC[NH3+].CCCCCCCCCCCCCCCC(=O)[O-].[H+]
Status: approved, chemically balanced.

Literature: PMID:1158882

These participants make up RHEA:40599: 1-hexadecanoyl-2-acyl-sn-glycero-3-phosphoethanolamine + H2O = a 2-acyl-sn-glycero-3-phosphoethanolamine + hexadecanoate + H(+)
